Putrescine biosynthesis via agmatine pathway in Salmonella typhi

Class: Amine and polyamine biosynthesis

Sub-pathway: putrescine from agmatine
Step 1 of 1: Agmatinase, gene speB (STY3238), UniProt P60655, EC 3.5.3.11
  agmatine + H2O = urea + putrescine [RHEA:13929]
  Cofactors: Mn(2+)
  Function: Catalyzes the formation of putrescine from agmatine.
  Evidence for the pathway: by sequence model
